MNXR167287: reaction in the MetaNetX namespace

Reaction: 1-hexadecanoyl-sn-glycero-3-phosphocholine (MNXM1107742) + (9Z)-hexadecenoyl-CoA (MNXM1364251) = CoA (MNXM727276) + 1-hexadecanoyl-2-(9Z-hexadecenoyl)-sn-glycero-3-phosphocholine (MNXM739491)
Mass and charge balanced.

The same reaction in each source database:
- Rhea 37207: (9Z)-hexadecenoyl-CoA + 1-hexadecanoyl-sn-glycero-3-phosphocholine = 1-hexadecanoyl-2-(9Z-hexadecenoyl)-sn-glycero-3-phosphocholine + CoA
